KCNIP2 (Kv channel interacting protein 2)
Signalling relations curated in SPIKE. Organism: Homo sapiens.

Interacts with: KCNIP4 (Y2H) [PMID 17145710, 17353931]